HIF-Hypoxia signaling in skeletal muscle physiology and fibrosis
HIF-hypoxia signaling in skeletal muscle physiology and fibrosis. Roger Valle-Tenney, et al. J Cell Commun Signal. 2020 Jun;14(2):147-158. PMC7272527, F2

HIF-Hypoxia signaling in skeletal muscle physiology and fibrosis. In normoxia, blood flows through vessels and capillaries (5 per muscle fiber on average) (Valle-Tenney, 2019) allowing oxygen to reach the cells in the muscle tissue. In this condition, the HIF-α transcription factor is continuously hydroxylated by HIF-prolyl hydroxylases domain-containing enzymes (PHD). This mark is recognized by Von Hippel-Lindau E3 ubiquitin-ligases and ubiquitinated for degradation via the ubiquitin-proteasome pathway. During exercise, oxygen consumption could exceed oxygen availability, in addition to vasoconstriction, decreased oxygen diffusion generates a hypoxic state where HIF-signaling is activated. In the hypoxic state, HIF-α is no longer hydroxylated and it accumulates and translocates to the nucleus where it binds to HIF-β to exert its function as a transcription factor. The same effect has been described for muscle regeneration where the skeletal muscle cell niche becomes hypoxic after injury by extravasation of capillaries and impaired blood flow through the tissue. In this context, HIF-signaling plays multiple roles including angiogenesis, myeloid cell activation and myogenesis by satellite cell proliferation. In situations of exercise and regeneration, normoxia is reestablished after a transient period of hypoxia. However, in chronic skeletal muscle pathologies the hypoxic state, in addition to repetitive damage and pro-fibrotic factors overexpression, elicits the establishment of fibrosis. In this condition, sustained HIF-activation in crosstalk with other pro-fibrotic pathways (TGF-β or Renin-Angiotensin system) could promote the overexpression of key profibrotic cytokines such as CCN2

Text mining of the figure suggests these Homo sapiens genes: HIF1A, HIF3A, ARNT, EPAS1, ARNT2, TGFB1, TGFB2, TGFB3
